T-box(Trp) regulon
Streptococcus pneumoniae TIGR4, RegPrecise 3

Biological process: Amino acid metabolism
Effector: Trp-tRNA
Regulator family: RF00230
Regulog: T-box(Trp) - Streptococcaceae
Regulator type: RNA regulatory element
Size: 10 genes in 2 operons
Method: comparative genomics reconstruction; positions are relative to the first gene's start codon

Regulated operons:
- trpE-trpG-trpD-trpC-trpF-trpB-trpA. Element: AATAATAGATGGAAA... at -298 (score 92.4). Genes: trpE (SP_1817): Anthranilate synthase, aminase component (EC 4.1.3.27) # TrpAa; trpG (SP_1816): Anthranilate synthase, amidotransferase component (EC 4.1.3.27) @ Para-aminobenzoate synthase, amidotransferase component (EC 2.6.1.85) # TrpAb@PabAb; trpD (SP_1815): Anthranilate phosphoribosyltransferase (EC 2.4.2.18); trpC (SP_1814): Indole-3-glycerol phosphate synthase (EC 4.1.1.48); trpF (SP_1813): Phosphoribosylanthranilate isomerase (EC 5.3.1.24); trpB (SP_1812): Tryptophan synthase beta chain (EC 4.2.1.20); trpA (SP_1811): Tryptophan synthase alpha chain (EC 4.2.1.20).
- trpX-trpY-trpZ. Element: TAACCATTCAGAAAA... at -299 (score 105.6). Genes: trpX (SP_1069): Predicted ABC transporter for tryptophane, substrate-binding protein TrpX; trpY (SP_1070): Predicted ABC transporter for tryptophane, permease protein TrpY; trpZ (SP_1071): Predicted ABC transporter for tryptophane, ATP-binding protein TrpZ.
